Coenzyme F0 biosynthesis in Microcystis aeruginosa (strain NIES-843 / IAM M-2473)

Class: Cofactor biosynthesis

Member: 5-amino-6-(D-ribitylamino)uracil--L-tyrosine 4-hydroxyphenyl transferase, gene cofH (MAE_44400), UniProt B0JTF9, EC 2.5.1.147
  5-amino-6-(D-ribitylamino)uracil + L-tyrosine + S-adenosyl-L-methionine = 5-amino-5-(4-hydroxybenzyl)-6-(D-ribitylimino)-5,6-dihydrouracil + 2-iminoacetate + 5'-deoxyadenosine + L-methionine + H(+) [RHEA:55200]
  Cofactors: [4Fe-4S] cluster
  Evidence for the pathway: by sequence model
